Glycine and Serine Metabolism in an organism that the file does not name
Subsystem of OptFlux repository model iCyj826, a genome-scale metabolic model of an organism that the file does not name. It holds 1 reaction and 1 gene.
The model file names no subsystems; reactions are grouped by the subsystem or pathway that their identifiers have in BiGG, VMH, KEGG or MetaCyc, so a group may be only a fragment of its pathway.

- H2O + phosphoserine -> Phosphate + L-Serine in the cytosol. phosphoserine phosphatase (L-serine) (EC 3.1.3.3), encoded by Cyan7822_1261.